Pathway figure: Nuclear receptors outside the nucleus: extranuclear signalling by steroid receptors
Paper: Nuclear receptors outside the nucleus: extranuclear signalling by steroid receptors. Ellis R. Levin, et al. Nat Rev Mol Cell Biol. ;17(12):783-797. PMC5649368, F3
Possible Homo sapiens genes, matched automatically to the figure's text: FAS, DES, EZH2, EGFR, AR, SRC

Caption: a | In adipocytes, following binding of the steroid hormone oestradiol (E2), oestrogen receptor-α (ERα) engages in phosphorylation (P) of Ser (S) and Thr (T) residues in subunits of carbohydrate-responsive element-binding protein (ChREBP) — a key transcription factor regulating the expression of genes involved in lipid biosynthesis. This phosphorylation (occurring through the activation of downstream kinases protein kinase A (PKA) and AMP-activated protein kinase (AMPK)) counteracts the dephosphorylation events (involving protein phosphatase 2 (PP2A)) stimulated by the binding of insulin to the insulin receptor and precludes ChREBP nuclear translocation. This decreases the expression of genes involved in lipogenesis, such as fatty acid synthase (FAS) and acetyl-CoA carboxylase (ACC; also known as ACAC). b | When bound to the xenoestrogen diethyl-stilboestrol (DES) in myometrial uterine cells, ERα activates the PI3K-AKT signalling pathway, which results in phosphorylation of an epigenetic modifier, enhancer of Zeste homologue 2 (EZH2), which functions as a histone methyltransferase and introduces repressive trimethylation of histone H3 at Lys27 (H3K27me3). Phosphorylation of EZH2 decreases its histone methyltransferase activity and leads to derepression of genes, including ER-responsive genes. This altered expression of ER-responsive genes has been shown to disrupt uterine tissue morphology and function, increasing susceptibility to tumorigenic transformation. c | Extranuclear and intranuclear steroid signals can also cooperate in regulating gene expression. In prostate cancer cells, androgen (A) binds to membrane-localized androgen receptor (AR). This binding results in downstream signalling that activates metalloproteinases, which then act to release ligands of the membrane epidermal growth factor receptor (EGFR) from the extracellular matrix. This leads to transactivation of EGFR to trigger AKT (not shown) and ERK signalling. Activation of ERK signalling in part requires Src-mediated Tyr (Y) residue phosphorylation of paxillin. When ERK is activated, it regulates Ser phosphorylation of paxillin. Ser phosphorylated paxillin then enters the nucleus and assists in modulating both nuclear AR-mediated transcription and nuclear ERK-mediated transcription, promoting cell proliferation. Membrane AR signalling, in collaboration with nuclear signalling, therefore regulates prostate cancer epithelial cell growth.
